Acid (cpd11629) in ModelSEED biochemistry

KEGG C00174

Formed in:
- H2O + NAD + RCHO <=> NADH + H+ + Acid (rxn05879, EC 1.2.1.3, 1.2.1.5)
- H2O + NADP + RCHO <=> NADPH + H+ + Acid (rxn05880, EC 1.2.1.4, 1.2.1.5)
- H2O + N-Acyl-D-amino acid <=> Acid + D-Amino acid (rxn06125, EC 3.5.1.81)
- D-Hexose + Acyl phosphate <=> Acid + D-Hexose phosphate (rxn06504, EC 2.7.1.61)
- H2O + RCHO + 2 Oxidizedferredoxin <=> 2 H+ + 2 Reducedferredoxin + Acid (rxn07190, EC 1.2.7.5)
Consumed in:
- ATP + CoA + Acid <=> PPi + AMP + Acyl-CoA (rxn05829, EC 6.2.1.2)
- CoA + GTP + Acid <=> Phosphate + GDP + Acyl-CoA (rxn05834, EC 6.2.1.10)
- ATP + Protein + Acid <=> PPi + AMP + Acyl-protein thiolester (rxn05997, EC 6.2.1.19)
- ATP + ACP + Acid <=> PPi + AMP + Acyl-[acyl-carrier protein] (rxn07235, EC 6.2.1.20)
- ATP + Protein + Acid <=> PPi + AMP + Acyl-protein thioester (rxn11555, EC 6.2.1.19)